MNXR187636: reaction in the MetaNetX namespace

Reaction: H(+) (MNXM1) + Cyclic-Phosphate-Terminated-RNAs (MNXM727721) + AMP (MNXM728294) = RNA-with-3-prime-pp-5-prime-A-cap (MNXM744272)
Mass and charge balanced.

The same reaction in each source database:
- ModelSEED rxn47789: RNA-with-3-prime-pp-5-prime-A-cap = AMP + H+ + Cyclic-Phosphate-Terminated-RNAs
